Relations of Homo sapiens FDFT1 in Comparative Toxicogenomics Database, through Pathway Commons
Pathway Commons computed the links between genes from records about chemicals. Many just mean that two genes share a chemical or a treatment in the cited papers.

FDFT1 catalyses a step that precedes the step catalysed by ABCA1 [PMID 17483544, 20372816]; ABCG1 [PMID 17483544, 20372816]; APOA1 [PMID 12531903, 17483544, 20056921]; CYP27A1 [PMID 8078928, 8443234, 8496670, 9215552, 9660774, 11408283 and 9 more]; NPC1 [PMID 16174794, 17483544].
FDFT1 changes the state of CASP3 [PMID 17483544, 28275691, 35385781]; CLEC4E [PMID 17483544, 26296894]; NR1I3 [PMID 16051528, 17483544]; PPARA [PMID 11779144, 17483544]; PTK2 [PMID 17483544, 35385781]; RXRA [PMID 11779144, 17483544]; SREBF1 [PMID 17483544, 27324795]; SREBF2 [PMID 17483544, 27324795]; VDR [PMID 16051528, 17483544].
FDFT1 controls production of cholesterol [PMID 17483544].
FDFT1 has its expression controlled by AHR [PMID 22234961]; FGF2 [PMID 37664457]; NOG [PMID 27188386].
FDFT1 has its state changed by AQP7 [PMID 11972053, 32406909]; AQP9 [PMID 11972053, 19341753, 32406909]; AS3MT [PMID 28537708, 32406909]; CTSL [PMID 23968587, 32406909]; GSTO1 [PMID 16930657, 32406909]; PNP [PMID 12928150, 19248796, 32406909]; SLCO1B1 [PMID 16479312, 32406909].
FDFT1 is affected by 17alpha-ethynylestradiol [PMID 27344345]; 17beta-estradiol [PMID 14664709, 19167446]; 17beta-hydroxy-17-methylestra-4,9,11-trien-3-one [PMID 17483544]; 17beta-hydroxy-5alpha-androstan-3-one [PMID 29458080, 29581250]; 2,3,7,8-tetrachlorodibenzodioxine [PMID 31225620]; 22-Hydroxycholesterol [PMID 19426978]; 4,4'-sulfonyldiphenol [PMID 34186270]; 5-aza-2'-deoxycytidine [PMID 23300844]; 8-Br-cAMP [PMID 22079614]; Archazolid B [PMID 25218289]; Enterolactone [PMID 19167446]; Flavonoids analog [PMID 37167442]; GW 4064 [PMID 30611723]; Ganoderic acid A [PMID 29852127]; N-methyl-4-phenylpyridinium [PMID 24810058]; N-nitrosodimethylamine [PMID 17547211]; Resveratrol [PMID 19167446, 22153697, 23386644]; Vincristine [PMID 23649840]; Yessotoxin [PMID 30679557]; acrolein [PMID 32699268, 32845096]; aflatoxin B1 [PMID 19770486, 27153756]; all-trans-retinoic acid [PMID 23724009, 33167477]; alpha-pinene [PMID 32699268]; antimony(0) [PMID 17547211]; aristolochic acid A [PMID 33212167].
FDFT1 is affected by arsenite(3-) [PMID 32406909]; avobenzone [PMID 31016361]; azaspiracid [PMID 28939011]; azoxystrobin [PMID 33512557]; benzene [PMID 19162166]; benzo[a]pyrene [PMID 21632981, 32234424]; beta-naphthoflavone [PMID 22234961]; bisphenol A [PMID 25181051, 25270620, 29275510, 30903817, 31771501, 34186270 and 1 more]; butan-1-ol [PMID 29432896]; caffeine [PMID 35688186]; cannabinoid [PMID 17205118]; capsaicin [PMID 33512557]; carbamazepine [PMID 25979313]; chloropicrin [PMID 26352163]; cisplatin [PMID 21858171, 23300844, 27392435, 27594783]; cocaine [PMID 17205118]; copper(II) chloride [PMID 34921933]; copper(II) sulfate [PMID 12860252, 19549813]; coumestrol [PMID 19167446]; cyclosporin A [PMID 20106945, 25562108, 27344345]; deoxynivalenol [PMID 33890134]; dinophysistoxin 1 [PMID 28939011]; dipotassium bis[mu-tartrato(4-)]diantimonate(2-) trihydrate [PMID 17547211]; diuron [PMID 35967413]; dorsomorphin [PMID 27188386].
FDFT1 is affected by entinostat [PMID 27188386]; epoxiconazole [PMID 34182286]; ethanol [PMID 29432896]; ethyl methanesulfonate [PMID 23649840]; farnesol [PMID 30611723]; fluoxetine [PMID 37386098]; fluvastatin [PMID 16996129]; formaldehyde [PMID 23649840]; hydrogen peroxide [PMID 18032389]; isoflavones [PMID 17374662]; isoquercitrin [PMID 18032389]; isotretinoin [PMID 20436886]; ivermectin [PMID 32959892]; lead(0) [PMID 19921347]; leflunomide [PMID 19751817, 28988120]; lovastatin [PMID 8517861]; methyl methanesulfonate [PMID 23649840]; methylarsonous acid [PMID 24625837]; methylmercury chloride [PMID 28001369]; okadaic acid [PMID 28939011]; oleic acid [PMID 30611723]; ozone [PMID 32699268, 32845096]; p-chloromercuribenzoic acid [PMID 26272509, 27188386]; paracetamol [PMID 11264010, 29067470, 32479839, 33387578]; perfluorononanoic acid [PMID 32588087].
FDFT1 is affected by perfluorooctane-1-sulfonic acid [PMID 22071372, 36864359]; perfluorooctanoic acid [PMID 19162173, 19429403, 23978341, 25868421, 26879310, 30508572]; phencyclidine [PMID 17205118]; phenylmercury acetate [PMID 26272509, 27188386]; phenylpropanolamine [PMID 27756839]; picoxystrobin [PMID 33512557]; piroxicam [PMID 21858171]; potassium dichromate [PMID 23718831]; pravastatin [PMID 8517861]; progesterone [PMID 18070364]; quercetin [PMID 21632981]; rotenone [PMID 29955902, 33512557]; simvastatin [PMID 8517861, 23386644]; sodium arsenite [PMID 25524072, 34032870]; sunitinib [PMID 31533062]; thapsigargin [PMID 22378314]; torkinib [PMID 30679557]; tunicamycin [PMID 22378314, 29453283]; valproic acid [PMID 17292431, 19101580, 20546886, 22045034, 23179753, 25979313 and 2 more]; volatile organic compound [PMID 32699268]; vorinostat [PMID 27188386]; zoledronic acid [PMID 16996129].
FDFT1 is in a complex with G3BP1.